Curated chemical-gene interactions, Comparative Toxicogenomics Database
Organism: Rattus norvegicus

Interactions in context:
- CYP1A1 protein results in increased metabolism of and results in increased activity of the compound (PMID 1913651)
- CYP1A2 protein results in increased metabolism of and results in increased activity of the compound (PMID 1913651)

Compound: 2-amino-9H-pyrido(2,3-b)indole (MeSH C017822)
